Pathway: glutathione biosynthesis
Organism: Salmonella dublin (strain CT_02021853)

Class: Sulfur metabolism

Sub-pathway: glutathione from L-cysteine and L-glutamate
Step 1 of 2: Glutamate--cysteine ligase, gene gshA (SeD_A3127), UniProt B5FSX4, EC 6.3.2.2
  L-cysteine + L-glutamate + ATP = gamma-L-glutamyl-L-cysteine + ADP + phosphate + H(+) [RHEA:13285]
  Evidence for the pathway: by sequence model
